# Urea transporter (slc14a2, UniProt Q533H0)

Organism: Danio rerio

## Transport
Urea: Cytoplasm => Extracellular Matrix (Diffusion); transporter in Cell Membrane